hydroperoxide dehydratase
KEGG ortholog K01723
Symbol: AOS, CYP74A
EC: 4.2.1.92

[Reactions catalysed]
13(S)-HPOT <=> (9Z,15Z)-(13S)-12,13-Epoxyoctadeca-9,11,15-trienoic acid + H2O (R07863)
9(S)-HPOT <=> 9,10-EOT + H2O (R07865)

[Pathways]
alpha-Linolenic acid metabolism (map00592)
Metabolic pathways (map01100)
Biosynthesis of secondary metabolites (map01110)

[Modules]
Jasmonic acid biosynthesis (M00113)

[Functional classification]
KEGG Orthology (KO) > Brite Hierarchies > Protein families: metabolism > Cytochrome P450
Enzymes > 4. Lyases > 4.2  Carbon-oxygen lyases > 4.2.1  Hydro-lyases > 4.2.1.92  hydroperoxide dehydratase
Cytochrome P450 > Cytochrome P450, plant type > CYP74 family

[Genes in model organisms]
Arabidopsis thaliana (thale cress): AOS
Oryza sativa japonica (Japanese rice): AOS3, AOS4, AOS

[Cross-references]
GO: 0009978

[References]
Laudert D et al. Cloning, molecular and functional characterization of Arabidopsis thaliana allene oxide synthase (CYP 74), the first enzyme of the octadecanoid pathway to jasmonates. Plant Mol Biol 31:323-35 (1996) PMID:8756596 [CYP74A]
Kuroda H et al. Identification and functional analyses of two cDNAs that encode fatty acid 9-/13-hydroperoxide lyase (CYP74C) in rice. Biosci Biotechnol Biochem 69:1545-54 (2005) doi:10.1271/bbb.69.1545
